OptFlux repository model iCyn731: beta-alanine biosynthesis II
Organism: an organism that the file does not name
1 reaction and 1 gene.
The model file names no subsystems; reactions are grouped by the subsystem or pathway that their identifiers have in BiGG, VMH, KEGG or MetaCyc, so a group may be only a fragment of its pathway.

reaction | equation | compartment | EC | gene rule | PMID
Propanoate:CoA ligase (AMP-forming) | ATP + CoA + Propionate → PPi + AMP + Propionyl-CoA | cytosol | 6.2.1.1 | Cyan7425_3887 | -